Organism: Mus musculus

Ligands in cell-cell communication lists:
- 15-Epi-lipoxin A4: listed by MEBOCOST; metabolite receptor
- Agt (Angiotensinogen): listed by NicheNet v1; predicted
- Avp (Vasopressin-neurophysin 2-copeptin): listed by NicheNet v1; predicted
- Cck (Cholecystokinin): listed by NicheNet v1; predicted
- Edn1 (Endothelin-1): listed by NicheNet v1; predicted
- Edn2 (Endothelin-2): listed by NicheNet v1; predicted
- Edn3 (Endothelin-3): listed by NicheNet v1; predicted
- F2 (Prothrombin): listed by NicheNet v1; predicted
- Farnesyl pyrophosphate: listed by MEBOCOST; metabolite receptor
- Gast (Gastrin): listed by NicheNet v1; predicted
- Gcg (Pro-glucagon): listed by NicheNet v1; predicted
- Ghrl (Appetite-regulating hormone): listed by NicheNet v1; predicted
- Gnrh1 (Progonadoliberin-1): listed by NicheNet v1; predicted
- Grp (Gastrin-releasing peptide): listed by NicheNet v1; predicted
- Hcrt (Hypocretin neuropeptide precursor): listed by NicheNet v1; predicted
- LTC4 (made or released through Alox5ap+Alox5+Ltc4s+Akr1c6+Akr1c18): listed by CellChatDB v2; CysLTs signalling; non-protein signaling; PMID 33753496
- LTD4 (made or released through Ggt1+Ggt5): listed by CellChatDB v2; CysLTs signalling; non-protein signaling; PMID 33753496
- LTE4 (made or released through Dpep1): listed by CellChatDB v2; CysLTs signalling; non-protein signaling; PMID 33753496
- LTE4 (made or released through Dpep2): listed by CellChatDB v2; CysLTs signalling; non-protein signaling; PMID 33753496
- LTE4 (made or released through Dpep3): listed by CellChatDB v2; CysLTs signalling; non-protein signaling; PMID 33753496
- Leukotriene C4: listed by MEBOCOST; metabolite receptor
- Leukotriene D4: listed by MEBOCOST; metabolite receptor
- Leukotriene E4: listed by MEBOCOST; metabolite receptor
- Nmb (Neuromedin-B): listed by NicheNet v1; predicted
- Npff (Pro-FMRFamide-related neuropeptide FF): listed by NicheNet v1; predicted
- Nts (Neurotensin/neuromedin N): listed by NicheNet v1; predicted
- Oxt (Oxytocin-neurophysin 1): listed by NicheNet v1; predicted
- Pmch (Pro-MCH): listed by NicheNet v1; predicted
- Prok1 (Prokineticin-1): listed by NicheNet v1; predicted
- Qrfp (Orexigenic neuropeptide QRFP): listed by NicheNet v1; predicted
- Saa1 (Serum amyloid A-1 protein): listed by NicheNet v1; predicted
- Trh (Pro-thyrotropin-releasing hormone): listed by NicheNet v1; predicted
- Uts2 (Urotensin-2): listed by NicheNet v1; predicted
- Uts2b (Urotensin-2B): listed by NicheNet v1; predicted
- Xcl1 (Lymphotactin): listed by NicheNet v1; predicted

Receptor: Cysltr1
Protein name: Cysteinyl leukotriene receptor 1